Automatic matches of the figure's words to Homo sapiens gene names (unchecked): ANGPTL8, GSK3B, CTNNB1

Caption: Schematic representation of the proposed mechanism by which ANGPTL8 induces ectopic lipid deposition by promoting adipogenic differentiation of mesenchymal stem cells. The elevated fatty acid levels upon long-term exposure to an HFD upregulate liver ANGPTL8. ANGPTL8, in turn, secreted by the liver into the blood, acts on MSC cells in various organs. Secreted ANGPTL8 upregulates the expression of PPARγ and c/EBPα by inhibiting the Wnt/β-catenin signaling pathway and promotes the adipogenic differentiation of MSCs, resulting in lipid deposition in multiple organs and causing obesity in male mice. Estrogen can inhibit the expression of ANGPTL8 to counteract the effect of ANPTL8 KO on obesity in female mice.
Paper: ANGPTL8 promotes adipogenic differentiation of mesenchymal stem cells: potential role in ectopic lipid deposition. Jian Tang, et al. Front Endocrinol (Lausanne). 2022;13:927763. PMC9404696, F7
Pathway figure: ANGPTL8 promotes adipogenic differentiation of mesenchymal stem cells: potential role in ectopic lipid deposition
